MNXR182417: phytoene desaturase (ambiguous)

Reaction: 9,9',15-tri-cis-zeta-carotene (MNXM1716) + plastoquinol A (MNXM680680) = 15,9'-di-cis-phytofluene (MNXM2594) + plastoquinone-9 (MNXM732531)
Not balanced or not checked.
Compounds:
- 9,9',15-tri-cis-zeta-carotene (MNXM1716; chebi:48717), C40H60, charge 0, SMILES CC(C)=CCC/C(C)=C/CC/C(C)=C\C=C\C(C)=C\C=C/C=C(C)/C=C/C=C(/C)CC/C=C(\C)CCC=C(C)C
- plastoquinol A (MNXM680680; seedM:cpd29046)
- 15,9'-di-cis-phytofluene (MNXM2594; chebi:61990), C40H62, charge 0, SMILES CC(C)=CCC/C(C)=C/CC/C(C)=C\C=C\C(C)=C\C=C/C=C(\C)CC/C=C(\C)CC/C=C(\C)CCC=C(C)C
- plastoquinone-9 (MNXM732531; chebi:28377), C53H80O2, charge 0, SMILES CC(C)=CCC/C(C)=C/CC/C(C)=C/CC/C(C)=C/CC/C(C)=C/CC/C(C)=C/CC/C(C)=C/CC/C(C)=C/CC/C(C)=C/CC1=CC(=O)C(C)=C(C)C1=O
EC numbers: 1.3.5.5 (15-cis-phytoene desaturase)

The same reaction in each source database:
- ModelSEED rxn37622 (phytoene desaturase (ambiguous); 15-cis-phytoene desaturase; 15-cis-phytoene:plastoquinone oxidoreductase; PDS; RXN-12244.c.plantexp.CPDQT-459_PLASTOQUINONE-9; plant-type phytoene desaturase): 2 H+ + Plastoquinone A + 15,9'-dicis-Phytofluene = 9,15,9'-tricis-zeta-Carotene + plastoquinol A
